Organism: Homo sapiens

Regulation collected from pathway and interaction resources:
1. SOX10 (Transcription factor SOX-10) activates [this gene product] [SPIKE; PMID 14706856]
2. Signalling regulators without a cited paper, each activates [this gene product]: MITF [Wang]
3. MITF (Microphthalmia-associated transcription factor) induces transcription of [this gene product] [ExTRI, KEGG, NTNU.Curated, PAZAR, ReMap, SIGNOR, TFactS, TRRUST, DoRothEA confidence A; PMID 11310793, 11543611, 12032083, 12753399, 14706856, 15250937, 15892717, 19067971, 1999537, 19995375, 22371403, 8995290]
4. LEF1 (Lymphoid enhancer-binding factor 1) induces transcription of [this gene product] [ExTRI, NTNU.Curated, RegNetwork, TFactS, TRED, DoRothEA confidence A; PMID 12032083, 12753399, 1999537, 22427932]
5. SOX10 (Transcription factor SOX-10) represses transcription of [this gene product] [ExTRI, TFactS, TFe, DoRothEA confidence A; PMID 11543611, 14706856, 15250937, 1999537]
6. CTNNB1 (Catenin beta-1) induces transcription of [this gene product] [TFactS; PMID 12032083]
7. ESR1 (Estrogen receptor) induces transcription of [this gene product] [ExTRI, TRRUST, DoRothEA confidence D; PMID 15892717]
8. OTX2 (Homeobox protein OTX2) induces transcription of [this gene product] [ExTRI, GOA, TRRUST, DoRothEA confidence D; PMID 12559959]
9. SOX9 (Transcription factor SOX-9) induces transcription of [this gene product] [GEREDB, TRRUST, DoRothEA confidence D; PMID 17702866]
10. TCF4 (Transcription factor 4) represses transcription of [this gene product] [Pavlidis2021; PMID 11382753]
11. TFE3 (Transcription factor E3) induces transcription of [this gene product] [ExTRI, NTNU.Curated; PMID 12032083]
12. Binding partners, no direction known: [this gene product] [BioGRID, HINT, HPRD, Lit-BM-17; PMID 10079069, 9356298]

Intercellular roles and location: cell surface, intracellular, plasma membrane transmembrane, transmembrane

Target: DCT
Identifier: P40126
Protein name: L-dopachrome tautomerase